Pathway figure: This schematic diagram shows the metabolic pathways controlling activation and lineage specification in the immune system
Paper: Metabolic Targets for Treatment of Autoimmune Diseases. Paramarjan Piranavan, et al. Immunometabolism. ;2(2):e200012. PMC7184931, F1
Automatic matches of the figure's words to Homo sapiens gene names (unchecked): JAK1, JAK2, STAT3, FOXP3, RAB4A, VLDLR, LDLR, CD36, CD44, SLC1A4, SLC1A5, AHR, ARNT, NDP, G6PD, CD4

Caption: This schematic diagram shows the metabolic pathways controlling activation and lineage specification in the immune system. Depicts how various metabolic pathways regulate the surface receptors, and intracellular transducers in immune cells. Electron transport chain blockage results in elevated mitochondrial transmembrane potential (Δᴪm) or mitochondrial hyperpolarization, and diminished mitophagy contributes to accumulation of oxidative stress-generating mitochondria and depletion of ATP and glutathione. Reactive oxygen species (ROS) are generated by electron transfer to O2 at complex I. These metabolic changes underlie the activation of mTORC1, which promotes glycolysis in CD4+ T cells, further enhancing accumulation of mitochondria in necrosis prone, pro inflammatory double negative (DN) T cells and depleting Treg cells. The direction of signaling is indicated by arrow (red = increase, blue = decrease). Drugs that affect metabolism are shown in green. IL 6 = interleukin-6, NAC = N-acetyl cysteine; Drp1 = dynamine-related protein 1; HCQ = hydroxychloroquine; TCA = tricarboxylic acid; 2 DG = 2 Deoxy glucose; Acetyl-CoA = acetyl co enzyme A; VLDLR = very low density lipoprotein receptor; MMF = mycophenolate mofetil; LDLR = low density lipoprotein receptor; G6P = glucose-6-phosphate; PPP = pentose phosphate pathway; G6PD = glucose-6-phosphate dehydrogenase; 6PGL = 6-phosphogluconolactonase; GSSG= oxidized glutathione; TAL = transaldolase; 6PG = 6-phosphonogluconate; 6PGD = 6-phosphogluconate dehydrogenase; AMPK = AMP dependent protein kinase; PI3K = phosphatidylinositol 3 kinase; R5P = ribose-5-phosphate; PD-1 = programmed death 1;Tfh = follicular helper T cells. Reproduced from [], an open access article distributed under the Creative Commons Attribution 4.0 International License (http://creativecommons.org/licenses/by/4.0/).
